Dextran Sulfate (part 13 of 16)
Mus musculus, Comparative Toxicogenomics Database, MeSH D016264

- [titanium dioxide co-treated with Azoxymethane co-treated with Dextran Sulfate] results in decreased expression of THBS1 mRNA (PMID 29950665)
- [titanium dioxide co-treated with Azoxymethane co-treated with Dextran Sulfate] results in decreased expression of THBS4 mRNA (PMID 29950665)
- Erianin inhibits the reaction [Dextran Sulfate results in increased expression of THY1 protein] (PMID 32272095)
- Qingdai compound inhibits the reaction [Dextran Sulfate results in increased expression of TIMP1 mRNA] (PMID 32033881)
- [titanium dioxide co-treated with Azoxymethane co-treated with Dextran Sulfate] results in decreased expression of TIMP1 mRNA (PMID 29950665)
- [titanium dioxide co-treated with Azoxymethane co-treated with Dextran Sulfate] results in decreased expression of TIMP2 mRNA (PMID 29950665)
- Resveratrol inhibits the reaction [Dextran Sulfate results in decreased expression of TIMP3 mRNA] (PMID 24548422)
- [titanium dioxide co-treated with Azoxymethane co-treated with Dextran Sulfate] results in decreased expression of TIMP3 mRNA (PMID 29950665)
- biochanin A inhibits the reaction [Dextran Sulfate results in decreased expression of TJP1 protein] (PMID 38648921)
- [Cadmium co-treated with Dextran Sulfate] results in decreased expression of TJP1 mRNA (PMID 32711312)
- Cadmium promotes the reaction [Dextran Sulfate results in decreased expression of TJP1 protein] (PMID 32711312)
- daphnetin inhibits the reaction [Dextran Sulfate results in decreased expression of TJP1 protein] (PMID 37209277)
- [Dietary Fats co-treated with Dextran Sulfate] results in increased expression of TJP1 protein (PMID 35439472)
- fucoxanthin inhibits the reaction [Dextran Sulfate results in decreased expression of TJP1 protein] (PMID 39719254)
- HU 211 inhibits the reaction [Dextran Sulfate results in decreased expression of TJP1 mRNA] (PMID 27995407)
- isomaltulose inhibits the reaction [Dextran Sulfate results in decreased expression of TJP1 mRNA] (PMID 35894244)
- isomaltulose inhibits the reaction [Dextran Sulfate results in decreased expression of TJP1 protein] (PMID 35894244)
- Mesalamine inhibits the reaction [Dextran Sulfate results in decreased expression of TJP1 protein] (PMID 39719254)
- nitazoxanide inhibits the reaction [Dextran Sulfate results in decreased expression of TJP1 protein] (PMID 38663798)
- nuciferine inhibits the reaction [Dextran Sulfate results in decreased expression of TJP1 protein] (PMID 36577154)
- obeticholic acid promotes the reaction [[Dietary Fats co-treated with Dextran Sulfate] results in increased expression of TJP1 protein] (PMID 35439472)
- alfacalcidol inhibits the reaction [[Azoxymethane co-treated with Dextran Sulfate] results in increased expression of TK1 mRNA] (PMID 17893519)
- [Azoxymethane co-treated with Dextran Sulfate] results in increased expression of TK1 mRNA (PMID 17893519)
- [titanium dioxide co-treated with Azoxymethane co-treated with Dextran Sulfate] results in decreased expression of TLL1 mRNA (PMID 29950665)
- [titanium dioxide co-treated with Azoxymethane co-treated with Dextran Sulfate] results in decreased expression of TLN1 mRNA (PMID 29950665)
- 7-hydroxyl-1-methylindole-3-acetonitrile inhibits the reaction [Dextran Sulfate results in increased expression of TLR4 protein] (PMID 36543318)
- Dextran Sulfate affects the reaction [TLR4 protein affects the expression of TNF protein] (PMID 31442584)
- [Dietary Fats co-treated with Dextran Sulfate] results in increased expression of TLR4 protein (PMID 35439472)
- Erianin inhibits the reaction [Dextran Sulfate results in increased expression of TLR4 protein] (PMID 32272095)
- evodiamine inhibits the reaction [Dextran Sulfate results in increased expression of TLR4 protein] (PMID 35362542)
- Lipopolysaccharides inhibits the reaction [Dextran Sulfate results in increased expression of TLR4 protein] (PMID 21359540)
- Mesalamine inhibits the reaction [Dextran Sulfate results in increased expression of TLR4 protein] (PMID 36543318)
- obeticholic acid inhibits the reaction [[Dietary Fats co-treated with Dextran Sulfate] results in increased expression of TLR4 protein] (PMID 35439472)
- Sulfasalazine inhibits the reaction [Dextran Sulfate results in increased expression of TLR4 protein] (PMID 32272095, 35362542)
- [titanium dioxide co-treated with Azoxymethane co-treated with Dextran Sulfate] results in decreased expression of TLR4 mRNA (PMID 29950665)
- TLR4 protein affects the reaction [Dextran Sulfate results in increased expression of TNF protein] (PMID 31442584)
- TLR4 protein affects the reaction [HU 211 inhibits the reaction [Dextran Sulfate results in increased expression of TNF mRNA]] (PMID 27995407)
- TLR4 protein affects the reaction [HU 211 inhibits the reaction [Dextran Sulfate results in increased expression of TNF protein]] (PMID 27995407)
- TLR4 protein affects the susceptibility to Dextran Sulfate (PMID 31442584)
- [titanium dioxide co-treated with Azoxymethane co-treated with Dextran Sulfate] results in decreased expression of TLR7 mRNA (PMID 29950665)
- Erianin inhibits the reaction [Dextran Sulfate results in decreased expression of TMEM109 protein] (PMID 32272095)
- evodiamine inhibits the reaction [Dextran Sulfate results in increased expression of TMEM30B protein] (PMID 35362542)
- evodiamine inhibits the reaction [Dextran Sulfate results in decreased expression of TMSB10 protein] (PMID 35362542)
- Erianin inhibits the reaction [Dextran Sulfate results in increased expression of TMT1B protein] (PMID 32272095)
- 17-hydroxy-4,7,10,13,15,19-docosahexaenoic acid inhibits the reaction [Dextran Sulfate results in increased expression of TNF protein] (PMID 21724996)
- 2-(1'H-indole-3'-carbonyl)thiazole-4-carboxylic acid methyl ester inhibits the reaction [Dextran Sulfate results in increased expression of TNF protein] (PMID 29672155)
- (3R)-((2,3-dihydro-5-methyl-3-((4-morpholinyl)methyl)pyrrolo-(1,2,3-de)-1,4-benzoxazin-6-yl)(1-naphthalenyl))methanone inhibits the reaction [Dextran Sulfate results in increased expression of TNF protein] (PMID 27920472)
- 7,14-dihydroxydocosa-4,8,10,12,16,19-hexaenoic acid inhibits the reaction [Dextran Sulfate results in increased expression of TNF protein] (PMID 24038091)
- Allura Red AC Dye promotes the reaction [Dextran Sulfate results in increased expression of TNF protein] (PMID 36539404)
- [Ampicillin co-treated with Vancomycin co-treated with Neomycin co-treated with Metronidazole] inhibits the reaction [Dextran Sulfate results in increased expression of TNF protein] (PMID 31442584)
- anandamide inhibits the reaction [[Serotonin co-treated with Dextran Sulfate] results in increased expression of TNF protein] (PMID 30611738)
- apigenin-6,8-di-C-glycopyranoside inhibits the reaction [Dextran Sulfate results in increased secretion of TNF protein] (PMID 30972795)
- asperuloside inhibits the reaction [Dextran Sulfate results in increased expression of TNF protein] (PMID 33974900)
- [Azoxymethane co-treated with Dextran Sulfate] results in decreased expression of TNF protein (PMID 25026504)
- [Azoxymethane co-treated with Dextran Sulfate] results in increased expression of TNF mRNA (PMID 17438113, 39547268)
- [Azoxymethane co-treated with Dextran Sulfate] results in increased expression of TNF protein (PMID 34273909, 39547268)
- biochanin A inhibits the reaction [Dextran Sulfate results in increased expression of TNF protein] (PMID 38648921, 38764152)
- bisphenol A promotes the reaction [Dextran Sulfate results in increased expression of TNF protein] (PMID 35999755)
- Butylated Hydroxyanisole affects the reaction [Dextran Sulfate affects the expression of TNF protein] (PMID 30844440)
- Butylated Hydroxytoluene inhibits the reaction [Dextran Sulfate promotes the reaction [Ascorbic Acid promotes the reaction [Quartz results in increased secretion of TNF protein]]] (PMID 19298665)
- Butylated Hydroxytoluene inhibits the reaction [Dextran Sulfate promotes the reaction [Quartz results in increased secretion of TNF protein]] (PMID 19298665)
- Cadmium promotes the reaction [Dextran Sulfate results in increased expression of TNF protein] (PMID 32711312)
- celastrol inhibits the reaction [Dextran Sulfate results in increased expression of TNF protein] (PMID 31715269)
- celastrol promotes the reaction [Dextran Sulfate results in increased expression of TNF protein] (PMID 24384223)
- Chlorpyrifos promotes the reaction [Dextran Sulfate results in increased expression of TNF mRNA] (PMID 31807802)
- Cholecalciferol inhibits the reaction [Dextran Sulfate results in increased expression of TNF protein] (PMID 33974900, 38588969)
- Coumarins inhibits the reaction [Dextran Sulfate results in increased expression of TNF protein] (PMID 25231984)
- daphnetin inhibits the reaction [Dextran Sulfate results in increased expression of TNF protein] (PMID 37209277)
- Dexamethasone inhibits the reaction [Dextran Sulfate results in increased expression of TNF protein] (PMID 25448682)
- [Dextran Sulfate co-treated with Lipopolysaccharides] results in increased secretion of TNF protein (PMID 27611972)
- Dextran Sulfate inhibits the reaction [[Ampicillin co-treated with Vancomycin co-treated with Neomycin co-treated with Metronidazole] results in decreased expression of TNF protein] (PMID 31442584)
- Dextran Sulfate inhibits the reaction [Polymyxin B results in decreased expression of TNF protein] (PMID 31442584)
- Dextran Sulfate promotes the reaction [Ascorbic Acid promotes the reaction [Quartz results in increased secretion of TNF protein]] (PMID 19298665)
- Dextran Sulfate promotes the reaction [Quartz results in increased secretion of TNF protein] (PMID 19298665)
- Dextran Sulfate results in increased expression of and results in increased secretion of TNF protein (PMID 29496522, 38164749, 39855309)
- dihydrotanshinone I inhibits the reaction [Dextran Sulfate results in increased expression of and results in increased secretion of TNF protein] (PMID 29496522)
- Erianin inhibits the reaction [Dextran Sulfate results in increased expression of TNF protein] (PMID 32272095)
- evodiamine inhibits the reaction [Dextran Sulfate results in increased expression of TNF protein] (PMID 35362542)
- Fatty Acids, Omega-3 inhibits the reaction [Dextran Sulfate results in increased expression of TNF protein] (PMID 30489199)
- Fenofibrate promotes the reaction [Dextran Sulfate results in increased expression of TNF protein] (PMID 25035112)
- flavokawain B inhibits the reaction [Dextran Sulfate results in increased expression of TNF mRNA] (PMID 38583725)
- formononetin inhibits the reaction [Dextran Sulfate results in increased expression of and results in increased secretion of TNF protein] (PMID 39855309)
- formononetin inhibits the reaction [Dextran Sulfate results in increased expression of TNF mRNA] (PMID 39855309)
- fraxinellone inhibits the reaction [Dextran Sulfate results in increased expression of TNF protein] (PMID 25448682)
- geraniol inhibits the reaction [Dextran Sulfate results in increased expression of TNF protein] (PMID 26190278, 26973525)
- gingerenone A inhibits the reaction [Dextran Sulfate results in increased expression of TNF protein] (PMID 36135333)
- gingerol inhibits the reaction [Dextran Sulfate results in increased expression of TNF protein] (PMID 28421826)
- glyceryl 2-arachidonate inhibits the reaction [[Serotonin co-treated with Dextran Sulfate] results in increased expression of TNF protein] (PMID 30611738)
- HU 211 inhibits the reaction [Dextran Sulfate results in increased expression of TNF mRNA] (PMID 27995407)
- HU 211 inhibits the reaction [Dextran Sulfate results in increased expression of TNF protein] (PMID 27995407)
- hydroxysafflor yellow A inhibits the reaction [Dextran Sulfate results in increased secretion of TNF protein] (PMID 37001609)
- isoliquiritigenin inhibits the reaction [[Azoxymethane co-treated with Dextran Sulfate] results in decreased expression of TNF protein] (PMID 25026504)
- isomaltulose inhibits the reaction [Dextran Sulfate results in increased expression of TNF protein] (PMID 35894244)
- isovitexin inhibits the reaction [Dextran Sulfate results in increased expression of TNF protein] (PMID 37263555)
- ligustilide inhibits the reaction [Dextran Sulfate results in increased expression of TNF mRNA] (PMID 33130971)
- ligustilide inhibits the reaction [Dextran Sulfate results in increased expression of TNF protein] (PMID 33130971)
- Lipopolysaccharides promotes the reaction [Dextran Sulfate results in increased expression of TNF protein] (PMID 31442584)
- mangiferin inhibits the reaction [Dextran Sulfate results in increased expression of TNF protein] (PMID 27125760)
- Melatonin inhibits the reaction [Dextran Sulfate results in increased expression of TNF mRNA] (PMID 36265525)
- Melatonin inhibits the reaction [Dextran Sulfate results in increased expression of TNF protein] (PMID 36265525)
- Mesalamine inhibits the reaction [[Azoxymethane co-treated with Dextran Sulfate] results in increased expression of TNF mRNA] (PMID 39547268)
- Mesalamine inhibits the reaction [[Azoxymethane co-treated with Dextran Sulfate] results in increased expression of TNF protein] (PMID 39547268)
- Mesalamine inhibits the reaction [Dextran Sulfate results in increased expression of TNF mRNA] (PMID 33130971)
- Mesalamine inhibits the reaction [Dextran Sulfate results in increased expression of TNF protein] (PMID 33130971)
- Mesalamine inhibits the reaction [Dextran Sulfate results in increased secretion of TNF protein] (PMID 37001609)
- Minocycline inhibits the reaction [Dextran Sulfate results in increased expression of TNF mRNA] (PMID 19285099)
- neohesperidin inhibits the reaction [[Azoxymethane co-treated with Dextran Sulfate] results in increased expression of TNF mRNA] (PMID 39547268)
- neohesperidin inhibits the reaction [[Azoxymethane co-treated with Dextran Sulfate] results in increased expression of TNF protein] (PMID 39547268)
- Nicotine inhibits the reaction [Dextran Sulfate results in increased expression of TNF protein] (PMID 31926917)
- notoginsenoside R1 inhibits the reaction [Dextran Sulfate results in increased expression of TNF mRNA] (PMID 25472953)
- notoginsenoside R1 inhibits the reaction [Dextran Sulfate results in increased expression of TNF protein] (PMID 25472953)
- nuciferine inhibits the reaction [Dextran Sulfate results in increased expression of TNF protein] (PMID 36577154)
- Plant Extracts inhibits the reaction [Dextran Sulfate results in increased expression of TNF mRNA] (PMID 26631293)
- Polymyxin B inhibits the reaction [Dextran Sulfate results in increased expression of TNF protein] (PMID 31442584)
- Qingdai compound inhibits the reaction [Dextran Sulfate results in increased expression of TNF protein] (PMID 31737179)
- resolvin D1 inhibits the reaction [Dextran Sulfate results in increased expression of TNF protein] (PMID 21724996)
- resolvin D2 inhibits the reaction [Dextran Sulfate results in increased expression of TNF protein] (PMID 21724996)
- Resveratrol affects the reaction [Dextran Sulfate affects the expression of TNF protein] (PMID 30844440)
- Resveratrol inhibits the reaction [Dextran Sulfate results in increased expression of TNF mRNA] (PMID 38437956)
- Resveratrol inhibits the reaction [Dextran Sulfate results in increased expression of TNF protein] (PMID 19940103, 20132809, 24548422)
- SB 203580 inhibits the reaction [Dextran Sulfate results in increased expression of TNF protein] (PMID 27920472)
- [Serotonin co-treated with Dextran Sulfate] results in increased expression of TNF protein (PMID 30611738)
- Sulfasalazine inhibits the reaction [Dextran Sulfate results in increased expression of TNF protein] (PMID 25231984, 28421826, 32272095)
- Sulfasalazine inhibits the reaction [Dextran Sulfate results in increased secretion of TNF protein] (PMID 30972795)
- Tetrachlorodibenzodioxin inhibits the reaction [Dextran Sulfate results in increased secretion of TNF protein] (PMID 21858153)
- thiamet G promotes the reaction [Dextran Sulfate results in increased expression of TNF mRNA] (PMID 38437956)
- [TNFRSF8 protein affects the susceptibility to Dextran Sulfate] which affects the expression of TNF protein (PMID 21068411)
- [TNFSF8 protein affects the susceptibility to Dextran Sulfate] which affects the expression of TNF protein (PMID 21068411)
- tussilagone inhibits the reaction [Dextran Sulfate results in increased expression of TNF mRNA] (PMID 30142311)
- tussilagone inhibits the reaction [Dextran Sulfate results in increased expression of TNF protein] (PMID 30142311)
- Ursodeoxycholic Acid inhibits the reaction [[Azoxymethane co-treated with Dextran Sulfate] results in increased expression of TNF mRNA] (PMID 17438113)
- [titanium dioxide co-treated with Azoxymethane co-treated with Dextran Sulfate] results in increased expression of TNFRSF11A mRNA (PMID 29950665)
- [titanium dioxide co-treated with Azoxymethane co-treated with Dextran Sulfate] results in decreased expression of TNFRSF12A mRNA (PMID 29950665)
- [titanium dioxide co-treated with Azoxymethane co-treated with Dextran Sulfate] results in decreased expression of TNFRSF18 mRNA (PMID 29950665)
- [titanium dioxide co-treated with Azoxymethane co-treated with Dextran Sulfate] results in decreased expression of TNFRSF1A mRNA (PMID 29950665)
- TNFRSF8 protein affects the susceptibility to Dextran Sulfate (PMID 21068411)
- [titanium dioxide co-treated with Azoxymethane co-treated with Dextran Sulfate] results in decreased expression of TNFSF12 mRNA (PMID 29950665)
- [titanium dioxide co-treated with Azoxymethane co-treated with Dextran Sulfate] results in decreased expression of TNFSF14 mRNA (PMID 29950665)
- [titanium dioxide co-treated with Azoxymethane co-treated with Dextran Sulfate] results in increased expression of TNFSF15 mRNA (PMID 29950665)
- TNFSF8 protein affects the susceptibility to Dextran Sulfate (PMID 21068411)
- [titanium dioxide co-treated with Azoxymethane co-treated with Dextran Sulfate] results in decreased expression of TNFSF9 mRNA (PMID 29950665)
- [titanium dioxide co-treated with Azoxymethane co-treated with Dextran Sulfate] results in decreased expression of TNNC1 mRNA (PMID 29950665)
- [titanium dioxide co-treated with Azoxymethane co-treated with Dextran Sulfate] results in decreased expression of TNNC2 mRNA (PMID 29950665)
- [titanium dioxide co-treated with Azoxymethane co-treated with Dextran Sulfate] results in increased expression of TNNI1 mRNA (PMID 29950665)
- [titanium dioxide co-treated with Azoxymethane co-treated with Dextran Sulfate] results in decreased expression of TNNI2 mRNA (PMID 29950665)
- [titanium dioxide co-treated with Azoxymethane co-treated with Dextran Sulfate] results in decreased expression of TNNT3 mRNA (PMID 29950665)
- 7-hydroxyl-1-methylindole-3-acetonitrile inhibits the reaction [Dextran Sulfate results in decreased expression of TOLLIP protein] (PMID 36543318)
- Mesalamine inhibits the reaction [Dextran Sulfate results in decreased expression of TOLLIP protein] (PMID 36543318)
- evodiamine inhibits the reaction [Dextran Sulfate results in decreased expression of TOMM5 protein] (PMID 35362542)
- [titanium dioxide co-treated with Azoxymethane co-treated with Dextran Sulfate] results in increased expression of TPCN1 mRNA (PMID 29950665)
- Granisetron inhibits the reaction [Serotonin inhibits the reaction [Dextran Sulfate results in increased expression of TPH1 protein]] (PMID 30611738)
- Serotonin inhibits the reaction [Dextran Sulfate results in increased expression of TPH1 protein] (PMID 30611738)
- [Benzo(a)pyrene co-treated with Dextran Sulfate] results in increased expression of TPM2 mRNA (PMID 26271895)
- [titanium dioxide co-treated with Azoxymethane co-treated with Dextran Sulfate] results in increased expression of TPMT mRNA (PMID 29950665)
- [titanium dioxide co-treated with Azoxymethane co-treated with Dextran Sulfate] results in decreased expression of TPSB2 mRNA (PMID 29950665)
- Erianin inhibits the reaction [Dextran Sulfate results in increased expression of TRAF6 protein] (PMID 32272095)
- Sulfasalazine inhibits the reaction [Dextran Sulfate results in increased expression of TRAF6 protein] (PMID 32272095)
- huanglian-jie-du decoction inhibits the reaction [Dextran Sulfate results in increased expression of TREM2 protein] (PMID 37263316)
- [titanium dioxide co-treated with Azoxymethane co-treated with Dextran Sulfate] results in decreased expression of TRF mRNA (PMID 29950665)
- [titanium dioxide co-treated with Azoxymethane co-treated with Dextran Sulfate] affects the expression of TRH mRNA (PMID 29950665)
- [titanium dioxide co-treated with Azoxymethane co-treated with Dextran Sulfate] results in decreased expression of TRIM25 mRNA (PMID 29950665)
- [titanium dioxide co-treated with Azoxymethane co-treated with Dextran Sulfate] results in decreased expression of TRPC3 mRNA (PMID 29950665)
- [titanium dioxide co-treated with Azoxymethane co-treated with Dextran Sulfate] results in decreased expression of TRPC6 mRNA (PMID 29950665)
- [titanium dioxide co-treated with Azoxymethane co-treated with Dextran Sulfate] results in increased expression of TRPC7 mRNA (PMID 29950665)
- [titanium dioxide co-treated with Azoxymethane co-treated with Dextran Sulfate] affects the expression of TRPM1 mRNA (PMID 29950665)
- [titanium dioxide co-treated with Azoxymethane co-treated with Dextran Sulfate] results in increased expression of TRPM4 mRNA (PMID 29950665)
- [titanium dioxide co-treated with Azoxymethane co-treated with Dextran Sulfate] results in increased expression of TRPM6 mRNA (PMID 29950665)
- [titanium dioxide co-treated with Azoxymethane co-treated with Dextran Sulfate] results in decreased expression of TRPV1 mRNA (PMID 29950665)
- [titanium dioxide co-treated with Azoxymethane co-treated with Dextran Sulfate] results in decreased expression of TRPV2 mRNA (PMID 29950665)
- [titanium dioxide co-treated with Azoxymethane co-treated with Dextran Sulfate] results in decreased expression of TRPV4 mRNA (PMID 29950665)
- [titanium dioxide co-treated with Azoxymethane co-treated with Dextran Sulfate] results in decreased expression of TRPV6 mRNA (PMID 29950665)
- [titanium dioxide co-treated with Azoxymethane co-treated with Dextran Sulfate] results in decreased expression of TRY4 mRNA (PMID 29950665)
- [titanium dioxide co-treated with Azoxymethane co-treated with Dextran Sulfate] results in decreased expression of TRY5 mRNA (PMID 29950665)
- 2-methyl-2H-pyrazole-3-carboxylic acid (2-methyl-4-o-tolylazophenyl)amide inhibits the reaction [alpinetin inhibits the reaction [Dextran Sulfate results in decreased expression of TSC2 protein]] (PMID 31676321)
- alpinetin inhibits the reaction [Dextran Sulfate results in decreased expression of TSC2 protein] (PMID 31676321)
- [titanium dioxide co-treated with Azoxymethane co-treated with Dextran Sulfate] results in decreased expression of TSC22D3 mRNA (PMID 29950665)
- evodiamine inhibits the reaction [Dextran Sulfate results in increased expression of TSFM protein] (PMID 35362542)
- Erianin inhibits the reaction [Dextran Sulfate results in decreased expression of TSNAX protein] (PMID 32272095)
- Dextran Sulfate affects the activity of and results in decreased expression of TST protein (PMID 19647029)
- [titanium dioxide co-treated with Azoxymethane co-treated with Dextran Sulfate] results in decreased expression of TTN mRNA (PMID 29950665)
- [titanium dioxide co-treated with Azoxymethane co-treated with Dextran Sulfate] results in decreased expression of TTR mRNA (PMID 29950665)
- Erianin inhibits the reaction [Dextran Sulfate results in increased expression of TUBB6 protein] (PMID 32272095)
- evodiamine inhibits the reaction [Dextran Sulfate results in increased expression of TXNDC9 protein] (PMID 35362542)
- [Azoxymethane co-treated with Dextran Sulfate] results in increased expression of TYMS mRNA (PMID 17893519)
- huanglian-jie-du decoction inhibits the reaction [Dextran Sulfate results in increased expression of TYROBP mRNA] (PMID 37263316)
- huanglian-jie-du decoction inhibits the reaction [Dextran Sulfate results in increased expression of TYROBP protein] (PMID 37263316)
- Erianin inhibits the reaction [Dextran Sulfate results in increased expression of UAP1L1 protein] (PMID 32272095)
- evodiamine inhibits the reaction [Dextran Sulfate results in decreased expression of UBA7 protein] (PMID 35362542)
- [titanium dioxide co-treated with Azoxymethane co-treated with Dextran Sulfate] results in decreased expression of UBA7 mRNA (PMID 29950665)
- evodiamine inhibits the reaction [Dextran Sulfate results in decreased expression of UBE2D3 protein] (PMID 35362542)
- evodiamine inhibits the reaction [Dextran Sulfate results in increased expression of UBLCP1 protein] (PMID 35362542)
- Erianin inhibits the reaction [Dextran Sulfate results in decreased expression of UBQLN1 protein] (PMID 32272095)
- evodiamine inhibits the reaction [Dextran Sulfate results in increased expression of UBTF protein] (PMID 35362542)
- [titanium dioxide co-treated with Azoxymethane co-treated with Dextran Sulfate] results in decreased expression of UCK2 mRNA (PMID 29950665)
- [titanium dioxide co-treated with Azoxymethane co-treated with Dextran Sulfate] results in increased expression of UGDH mRNA (PMID 29950665)
- [titanium dioxide co-treated with Azoxymethane co-treated with Dextran Sulfate] results in increased expression of UGT1A10 mRNA (PMID 29950665)
- [titanium dioxide co-treated with Azoxymethane co-treated with Dextran Sulfate] results in increased expression of UGT1A6A mRNA (PMID 29950665)
- [titanium dioxide co-treated with Azoxymethane co-treated with Dextran Sulfate] results in increased expression of UGT1A6B mRNA (PMID 29950665)
- [titanium dioxide co-treated with Azoxymethane co-treated with Dextran Sulfate] results in increased expression of UGT2A1 mRNA (PMID 29950665)
- [titanium dioxide co-treated with Azoxymethane co-treated with Dextran Sulfate] results in increased expression of UGT2B34 mRNA (PMID 29950665)
- [titanium dioxide co-treated with Azoxymethane co-treated with Dextran Sulfate] results in increased expression of UGT2B37 mRNA (PMID 29950665)
- [titanium dioxide co-treated with Azoxymethane co-treated with Dextran Sulfate] results in increased expression of UGT2B38 mRNA (PMID 29950665)
- biochanin A inhibits the reaction [Dextran Sulfate results in decreased phosphorylation of ULK1 protein] (PMID 38648921)
- [titanium dioxide co-treated with Azoxymethane co-treated with Dextran Sulfate] results in increased expression of UNC80 mRNA (PMID 29950665)
- [titanium dioxide co-treated with Azoxymethane co-treated with Dextran Sulfate] results in increased expression of UPB1 mRNA (PMID 29950665)
- evodiamine inhibits the reaction [Dextran Sulfate results in decreased expression of UPP1 protein] (PMID 35362542)
- [titanium dioxide co-treated with Azoxymethane co-treated with Dextran Sulfate] results in increased expression of UPP2 mRNA (PMID 29950665)
- evodiamine inhibits the reaction [Dextran Sulfate results in increased expression of UROD protein] (PMID 35362542)
- [titanium dioxide co-treated with Azoxymethane co-treated with Dextran Sulfate] results in increased expression of V1RA8 mRNA (PMID 29950665)
- [titanium dioxide co-treated with Azoxymethane co-treated with Dextran Sulfate] results in decreased expression of VAV1 mRNA (PMID 29950665)
- [titanium dioxide co-treated with Azoxymethane co-treated with Dextran Sulfate] results in decreased expression of VAV3 mRNA (PMID 29950665)
- 17-hydroxy-4,7,10,13,15,19-docosahexaenoic acid inhibits the reaction [Dextran Sulfate results in increased expression of VCAM1 mRNA] (PMID 21724996)
- Dexamethasone inhibits the reaction [Dextran Sulfate results in increased expression of VCAM1 mRNA] (PMID 25448682)
- flavokawain B inhibits the reaction [Dextran Sulfate results in increased expression of VCAM1 mRNA] (PMID 38583725)
- fraxinellone inhibits the reaction [Dextran Sulfate results in increased expression of VCAM1 mRNA] (PMID 25448682)
- resolvin D1 inhibits the reaction [Dextran Sulfate results in increased expression of VCAM1 mRNA] (PMID 21724996)
- resolvin D2 inhibits the reaction [Dextran Sulfate results in increased expression of VCAM1 mRNA] (PMID 21724996)
- [titanium dioxide co-treated with Azoxymethane co-treated with Dextran Sulfate] results in decreased expression of VCAN mRNA (PMID 29950665)
- Cholecalciferol inhibits the reaction [Dextran Sulfate results in decreased expression of VDR protein] (PMID 38588969)
- [titanium dioxide co-treated with Azoxymethane co-treated with Dextran Sulfate] results in increased expression of VDR mRNA (PMID 29950665)
- [Azoxymethane co-treated with Dextran Sulfate] results in increased expression of VEGFA protein (PMID 39547268)
- Mesalamine inhibits the reaction [[Azoxymethane co-treated with Dextran Sulfate] results in increased expression of VEGFA protein] (PMID 39547268)
